Organism: Homo sapiens

Components:
1. CDK11B (Cyclin-dependent kinase 11B, UniProt P21127-1)
2. CCNL1 (Cyclin-L1, UniProt Q9UK58)

EC: 2.7.11.22
Evidence: biological system reconstruction evidence based on paralogy evidence used in manual assertion (ECO:0005546)

Complex: Cyclin L1-CDK11B(p110) complex
Complex Portal accession: CPX-348

Cyclin-dependent protein kinase complex. Role in pre-mRNA splicing and transcription regulation, possibly through phosphorylation of the splicing factor SFRS7 (Q16629). Phosphorylated by CHK2 (O96017), a key mediator in the response to DNA damage, however the phosphorylation appears to occur in a DNA damage-independent manner and is not required for kinase activity but does promote pre-mRNA splicing.

Properties: CDKs have a two-lobed structure. The amino-terminal lobe contains beta-sheets, the carboxy-terminal lobe is rich in alpha-helices, and the active site is sandwiched in-between. In the cyclin-free, monomeric form the CDK catalytic cleft is closed by a region known as the T-loop, preventing enzymatic activity. Cyclin binding leads to a conformational change, enabling activation of catalytic activity.

Gene Ontology: cyclin-dependent protein serine/threonine kinase activity (GO:0004693); regulation of RNA splicing (GO:0043484); cyclin-dependent protein kinase holoenzyme complex (GO:0000307); protein kinase activity (GO:0004672)